# Plxnb2
Organism: Mus musculus
Protein name: Plexin-B2

Ligands in cell-cell communication lists:
1. Sema4d (Semaphorin-4D): listed by Baccin 2020, Cain 2020, CellChatDB v2, CellTalkDB, ConnectomeDB2025, LIANA mouse consensus, NicheNet v1, OmniPath ligrecextra, Skelly 2018; SEMA4 signalling; cell-cell contact; inferred from the human pair; stimulation; membrane ligand; curators' verdict: correct; PMID 27533782, 19948886, 15330859, 11245885, 26633812
2. Sema4g (Semaphorin-4G): listed by Baccin 2020, Cain 2020, CellChatDB v2, CellTalkDB, ConnectomeDB2025, LIANA mouse consensus, OmniPath ligrecextra, Skelly 2018; SEMA4 signalling; cell-cell contact; membrane ligand; curators' verdict: not expressed; PMID 27533782, 21122816, 26633812
3. Ptn (Pleiotrophin): listed by Baccin 2020, Cain 2020, LIANA mouse consensus, NicheNet v1, OmniPath ligrecextra, Skelly 2018, Yuzwa 2016; predicted; GrowthFactor; secreted ligand; curators' verdict: incorrect; PMID 16713569, 16169070
4. Sema4c (Semaphorin-4C): listed by Cain 2020, CellChatDB v2, CellTalkDB, ConnectomeDB2025, LIANA mouse consensus, OmniPath ligrecextra, Skelly 2018; SEMA4 signalling; cell-cell contact; PMID 27533782, 21122816, 17554007, 24043639, 29555978, 26633812
5. Sema4a (Semaphorin-4A): listed by CellChatDB v2, CellTalkDB, ConnectomeDB2025, LIANA mouse consensus, OmniPath ligrecextra; SEMA4 signalling; cell-cell contact; PMID 27533782, 29981480, 20043131, 22442441, 17318185, 26633812
6. Ang (Angiogenin): listed by ConnectomeDB2025, LIANA mouse consensus; PMID 29100074
7. H2-T23 (H-2 class I histocompatibility antigen, D-37 alpha chain): listed by NicheNet v1; predicted
8. Sema4b (Semaphorin-4B): listed by ConnectomeDB2025; PMID 38781210